MNXR154762: Asparagine Transport by B0At3

Reaction: L-asparagine (MNXM1107821) [side 1] + Na(+) (MNXM27) [side 1] + chloride (MNXM735978) [side 1] = L-asparagine (MNXM1107821) [side 2] + Na(+) (MNXM27) [side 2] + chloride (MNXM735978) [side 2]
Mass and charge balanced. Transport between compartments.
Compounds:
- L-asparagine (MNXM1107821; chebi:58048), C4H8N2O3, charge 0, SMILES NC(=O)C[C@H]([NH3+])C(=O)[O-]
- Na(+) (MNXM27; chebi:29101), Na, charge 1, SMILES [Na+]
- chloride (MNXM735978; chebi:17996), Cl, charge -1, SMILES [Cl-]

The same reaction in each source database:
- BiGG ASNB0AT3tc (Asparagine Transport by B0At3): L-Asparagine [cytosol] + Chloride [cytosol] + Sodium [cytosol] = L-Asparagine [extracellular] + Chloride [extracellular] + Sodium [extracellular]
- VMH ASNB0AT3tc: Sodium [extracellular] + L-asparagine [extracellular] + Chloride [extracellular] => Sodium [cytosol] + L-asparagine [cytosol] + Chloride [cytosol]
